atf3 (ZFIN:ZDB-GENE-040426-728)
Organism: Danio rerio
Type: Gene Ontology causal activity model

Annotated activities:
- atf3 acts causally upstream of or within response to virus [PMID 17371995]